Reaction: cholesterol + Rtotal c = Cholesterol ester + H2O
Not balanced or not checked.
Compounds:
- cholesterol (MNXM726122; chebi:16113), C27H46O, charge 0, SMILES CC(C)CCC[C@@H](C)[C@H]1CC[C@H]2[C@@H]3CC=C4C[C@@H](O)CC[C@]4(C)[C@H]3CC[C@]12C
- Rtotal c (MNXM739608; biggM:Rtotal), CO2*, charge -1, SMILES [*]C(=O)[O-]
- Cholesterol ester (MNXM740184; biggM:xolest2_cho), C28H45O2*, charge 0, SMILES [*]C(=O)O[C@H]1CC[C@@]2(C)C(=CC[C@H]3[C@@H]4CC[C@H]([C@H](C)CCCC(C)C)[C@@]4(C)CC[C@@H]32)C1
- H2O (WATER; mnx:WATER), H2O, charge 0, SMILES [H]O[H]

The same reaction in each source database:
- BiGG: H+ + Rtotal c + Chsterol c = H2O H2O + Cholesterol ester

Names: Hydrolysis of cholesterol ester by cholesterol esterase; sterol esterase
EC numbers: 3.1.1.13 (sterol esterase)
Source identifiers: BiGG CHOLESTle
MetaNetX MNXR147320
